Ortholog: ADP-ribosylation factor-like protein 6-interacting protein 4
KEGG ortholog K28949
Symbol: ARL6IP4

## Genes in model organisms
* Homo sapiens (human): ARL6IP4
* Drosophila melanogaster (fruit fly): CG18428
